GDP-D-glycero-alpha-D-manno-heptose (cpd21121) in ModelSEED biochemistry

formula C17H25N5O17P2, charge -2, mass 635.0; SMILES Nc1nc2c(ncn2[C@@H]2O[C@H](COP(=O)([O-])OP(=O)([O-])O[C@H]3O[C@H]([C@H](O)CO)[C@@H](O)[C@H](O)[C@@H]3O)[C@@H](O)[C@H]2O)c(=O)[nH]1; InChIKey HRUXIQZFNLQZQA-LNASZZQASA-L

Synonyms: GDP-D-alpha-D-heptose; guanosine 5'-[3-(D-glycero-alpha-D-manno-heptopyranosyl) diphosphate]

KEGG C19881; MetaCyc CPD-12336; ChEBI 59971

Formed in:
- GTP + H+ + D-glycero-alpha-D-manno-Heptose 1-phosphate <=> PPi + GDP-D-glycero-alpha-D-manno-heptose (rxn16614, EC 2.7.7.71)
Consumed in:
- GDP-D-glycero-alpha-D-manno-heptose => H2O + GDP-4-oxo,6-deoxy-D-lyxo-heptose (rxn45682)
- 2-Oxoglutarate + GDP-D-glycero-alpha-D-manno-heptose <=> (S)-2-Hydroxyglutarate + GDP-D-glycero-4-keto-alpha-D-lyxo-heptose (rxn56879)